Reaction: 1-Butanol + NAD+ <-> Butanal + NADH (SABIO-RK)

Drosophila lebanonensis: alcohol dehydrogenase (EC 1.1.1.1).
  - 1-Butanol + NAD+ => Butanal + NADH; recombinant; pH 9.5, 23.5 °C; Km(1-Butanol) 0.0019 M, kcat/Km(1-Butanol) 2300 M^-1 s^-1, concentration(NAD+) 0.0005 M, kcat 4.3 s^-1, concentration(1-Butanol) 5e-05 to 0.1 M